Curated chemical-gene interactions, Comparative Toxicogenomics Database
Organism: Homo sapiens

Effects on cell and tissue processes:
- the compound promotes the reaction [Isoproterenol results in increased regulation of heart rate], in Heart (PMID 8382824)

Compound: tibenelast (MeSH C063779)
